Reaction: CO2 + 3-Ketoglutaryl-[acp] methyl ester + Acyl-carrier protein = Malonyl-[acp] methyl ester + carboxyacetyl-[acyl-carrier protein]
Not balanced or not checked.
Compounds:
- CO2 (MNXM13; chebi:16526), CO2, charge 0, SMILES O=C=O
- 3-Ketoglutaryl-[acp] methyl ester (MNXM725935; keggC:C20372), C6H7O4S*, charge 0, SMILES [*]SC(=O)CC(=O)CC(=O)OC
- Acyl-carrier protein (MNXM740694; keggC:C00229), H4S*, charge 0, SMILES [H]S[*]([H])([H])[H]
- Malonyl-[acp] methyl ester (MNXM728994; keggC:C19673), C4H5O3S*, charge 0, SMILES [*]SC(=O)CC(=O)OC
- carboxyacetyl-[acyl-carrier protein] (MNXM731937; chebi:17330), C3H3O3S*, charge 0, SMILES [*]SC(=O)CC(=O)O

The same reaction in each source database:
- KEGG: Malonyl-[acp] methyl ester + Malonyl-[acyl-carrier protein] <=> 3-Ketoglutaryl-[acp] methyl ester + CO2 + Acyl-carrier protein

Names: malonyl-[acyl-carrier protein]-methyl-ester:malonyl-[acyl-carrier protein] C-acyltransferase; beta-ketoacyl-[acyl-carrier-protein] synthase II; beta-ketoacyl-[acyl-carrier-protein] synthase I
EC numbers: 2.3.1.179 (beta-ketoacyl-[acyl-carrier-protein] synthase II); 2.3.1.41 (beta-ketoacyl-[acyl-carrier-protein] synthase I)
Source identifiers: KEGG R10115
MetaNetX MNXR150749
